A KEGG ortholog group

Functional classification
* KEGG Orthology (KO) > Brite Hierarchies > Viral protein families > Viral proteins
* Viral proteins > +ssRNA viruses > Rubella virus
* Virus entry [br03220.html] > Viral entry protein - human receptor protein interactions

The ortholog described above: Rubivirus spike glycoprotein E1
KEGG ortholog K25128

References
* Frey TK et al. Molecular cloning and sequencing of the region of the rubella virus genome coding for glycoprotein E1. Virology 154:228-32 (1986) PMID:3755848
* Yang D et al. Effects of mutations in the rubella virus E1 glycoprotein on E1-E2 interaction and membrane fusion activity. J Virol 72:8747-55 (1998) PMID:9765418
